Coenzyme A biosynthesis in Burkholderia mallei (strain NCTC 10229)

Class: Cofactor biosynthesis

Sub-pathway: CoA from (R)-pantothenate
Step 1 of 5: Type III pantothenate kinase, gene coaX (BMA10229_A1357), UniProt A2S5X1, EC 2.7.1.33
  (R)-pantothenate + ATP = (R)-4'-phosphopantothenate + ADP + H(+) [RHEA:16373]
  Cofactors: NH4(+), K(+)
  Location: Cytoplasm
  Evidence for the pathway: by sequence model
Step 4 of 5: Phosphopantetheine adenylyltransferase, gene coaD (BMA10229_A1497), UniProt A2S6B1, EC 2.7.7.3
  (R)-4'-phosphopantetheine + ATP + H(+) = 3'-dephospho-CoA + diphosphate [RHEA:19801]
  Cofactors: Mg(2+)
  Location: Cytoplasm
  Evidence for the pathway: by sequence model
